A compound

[Properties]
- Formula: C6H8O7
- Exact mass: 192.0270
- Mol weight: 192.12

[Reactions]
- 2-Keto-D-gluconic acid + NADP+ <=> this compound + NADPH + H+ (R05823, EC 1.1.1.274)
- 2-Keto-D-gluconic acid + Acceptor <=> this compound + Reduced acceptor (R07153, EC 1.1.99.4)
- 2-Dehydro-L-idonate + NADP+ <=> this compound + NADPH + H+ (R08878, EC 1.1.1.274, 1.1.1.346)
- 5-Dehydro-D-gluconate + NADP+ <=> this compound + NADPH + H+ (R08879, EC 1.1.1.215)

[Classification]
- Lipids > FA  Fatty acyls > FA01 Fatty Acids and Conjugates > FA0105 Hydroxy fatty acids

The compound described above: 2,5-Didehydro-D-gluconate
KEGG compound C02780
Also called: 2,5-Diketogluconic acid; 2,5-Didehydro-D-gluconic acid

[Cross-references]
- CAS: 2595-33-7
- PubChem: 5731
- ChEBI: 18281
- LIPIDMAPS: LMFA01050471
- NIKKAJI: J192.106A
